MSI2
Organism: Homo sapiens
Identifier: Q96DH6
Protein name: RNA-binding protein Musashi homolog 2

Regulation collected from pathway and interaction resources:
- HOXA9 (Homeobox protein Hox-A9) induces transcription of MSI2 [GEREDB, ReMap, SIGNOR, DoRothEA confidence D; PMID 20639863, 20805843]
- FOXP3 (Forkhead box protein P3) regulates transcription of MSI2 [HTRIdb; PMID 20554955]
- RUNX1 (Runt-related transcription factor 1) regulates transcription of MSI2 [PAZAR, ReMap, DoRothEA confidence B; PMID 20019798]
- hsa-miR-301;hsa-miR-301a targets the mRNA of MSI2 [miRTarBase; PMID 33553241]
- Binding partners, no direction known: GRB2 [SPIKE; PMID 20936779]; HNRNPH1 [HINT, HuRI, IntAct; PMID 35271311, 32296183]; HNRNPH2 [HuRI, IntAct; PMID 25416956, 32296183]

Intercellular roles and location: intracellular